Pathway figure: Causality of CD4+ TEM markers and PTB and COVID-19 infection based on MR analysis (by Figdraw 2
Paper: CD4+ Effective Memory T Cell Markers GBP2 and LAG3 Are Risk Factors for PTB and COVID-19 Infection: A Study Integrating Single-Cell Expression Quantitative Trait Locus and Mendelian Randomization Analyses. Liangyu Zhu, et al. Int J Mol Sci. 2024 Sep;25(18). PMC11432203, F7
Text mining of the figure suggests these Homo sapiens genes: GBP2, CD4, LAG3

Caption: The causality of CD4+ TEM markers and PTB and COVID-19 infection based on MR analysis (by Figdraw 2.0). I = instrumental variable relevance: IV is associated with the marker’s expressive level. II = no direct effect: IV affects the risk of PTB or COVID-19 via exposure, not through other pathways. III = instrumental variable independence: IV is not associated with either known or unknown confounders). IV = lead SNP of instrumental variables. R-MR = reverse mendelian randomization. Notes: The combination of dashed lines and cross implies no correlation. These solid green lines represent our conclusion
